Fatty acid recycling and degradation

Organism: Neospora caninum Liverpool
Source: Library of Apicomplexan Metabolic Pathways (LAMP)

This pathway mainly shows the oxidation of fatty acids. The fatty acid oxidation takes place in mitochondria in animals. This is the reverse of fatty acid biosynthesis and utilises CoA as acyl carrier. The four main enzymes involved in the degradation of fatty acids are acyl-CoA oxidase (acyl-CoA dehydrogenase), Enoyl-CoA hydratase, 3-hydroxyacyl-CoA dehydrogenase and 3-oxoacyl-CoA thiolase. Each cycle of activities of these enzymes removes 2-carbon units in the form of acetyl-CoA. This cycle of activities can continue until the fatty acid chain is degraded to 4-carbon acetoacetyl-CoA. Acetoacetyl-CoA can then be cleaved to 2 acetyl-CoAs by the reverse action of the enzyme acetyl-CoA C-acetyltransferase.
This pathway may provide a carbon source in the form of acetyl-CoA for mitochondrial TCA cycle and other biosynthesis pathways. The enzymes acyl-CoA oxidase and 3-hydroxyacyl-CoA dehydrogenase are absent in Plasmodium falciparum. There is no biochemical evidence of this pathway taking place in P. falciparum and therefore not reconstructed in MPMP.

Sources and fates of metabolites:
- substrate Fatty acid, from Fatty acid biosynthesis in the apicoplast, Fatty acid elongation in the cytosol, Fatty acid elongation in the ER, Host
- product Acetyl-CoA, used in Fatty acid elongation in the cytosol, Fatty acid elongation in the ER, Fatty acid biosynthesis in the Apicoplast, Tricarboxylic acid (TCA) cycle
- substrate Alcohol, from ?

Enzymes:
- Alcohol dehydrogenase; EC Number: 1.1.1.1; Gene id: NCLIV_055560
- Long-chain-3-hydroxyacyl-CoA dehydrogenase; EC Number: 1.1.1.211; Gene id: NCLIV_032080
- 3-hydroxyacyl-CoA dehydrogenase; EC Number: 1.1.1.35; Gene id: NCLIV_042220
- Aldehyde dehydrogenase; EC Number: 1.2.1.3; Gene id: NCLIV_024060
- Aldehyde dehydrogenase; EC Number: 1.2.1.3; Gene id: NCLIV_040940
- Acyl-CoA oxidase; EC Number: 1.3.3.6; Gene id: NCLIV_058170
- Acyl-CoA oxidase; EC Number: 1.3.3.6; Gene id: NCLIV_065250
- Acetyl-CoA C-acyltransferase; EC Number: 2.3.1.16; Gene id: NCLIV_033970
- Acetyl-CoA C-acetyltransferase; EC Number: 2.3.1.9; Gene id: NCLIV_069850
- Enoyl-CoA hydratase; EC Number: 4.2.1.17; Gene id: NCLIV_012140
- Enoyl-CoA hydratase; EC Number: 4.2.1.17; Gene id: NCLIV_017550
- Enoyl-CoA hydratase; EC Number: 4.2.1.17; Gene id: NCLIV_022740
- Enoyl-CoA hydratase; EC Number: 4.2.1.17; Gene id: NCLIV_054880
- Long-chain-fatty-acid-CoA-ligase; EC Number: 6.2.1.3; Gene id: NCLIV_006300
- Long-chain-fatty-acid-CoA-ligase; EC Number: 6.2.1.3; Gene id: NCLIV_018500
- Long-chain-fatty-acid-CoA-ligase; EC Number: 6.2.1.3; Gene id: NCLIV_054200
- Long-chain-fatty-acid-CoA-ligase; EC Number: 6.2.1.3; Gene id: NCLIV_054250
- Long-chain-fatty-acid-CoA-ligase; EC Number: 6.2.1.3; Gene id: NCLIV_063970
